L-isoleucine biosynthesis in Streptococcus gordonii (strain Challis / ATCC 35105 / BCRC 15272 / CH1 / DL1 / V288)

Class: Amino-acid biosynthesis

Sub-pathway: L-isoleucine from 2-oxobutanoate
Step 2 of 4: Ketol-acid reductoisomerase (NADP(+)), gene ilvC (SGO_0528), UniProt A8AVN4, EC 1.1.1.86
  (2R)-2,3-dihydroxy-3-methylbutanoate + NADP(+) = (2S)-2-acetolactate + NADPH + H(+) [RHEA:22068]
  (2R,3R)-2,3-dihydroxy-3-methylpentanoate + NADP(+) = (S)-2-ethyl-2-hydroxy-3-oxobutanoate + NADPH + H(+) [RHEA:13493]
  Cofactors: Mg(2+)
  Function: Involved in the biosynthesis of branched-chain amino acids (BCAA). Catalyzes an alkyl-migration followed by a ketol-acid reduction of (S)-2-acetolactate (S2AL) to yield (R)-2,3-dihydroxy-isovalerate. In the isomerase reaction, S2AL is rearranged via a Mg-dependent methyl migration to produce 3-hydroxy-3-methyl-2-ketobutyrate (HMKB). In the reductase reaction, this 2-ketoacid undergoes a metal-dependent reduction by NADPH to yield (R)-2,3-dihydroxy-isovalerate.
  Evidence for the pathway: by sequence model
